Organism: Homo sapiens
Assembly: Heterodimer

Components:
- CDK2 (Cyclin-dependent kinase 2, UniProt P24941), 1 copy
- CCNA1 (Cyclin-A1, UniProt P78396), 1 copy

EC: 2.7.11.22
Rhea reactions: RHEA:17989, RHEA:46608
Reactome: R-HSA-187952
ChEMBL targets: CHEMBL3038470
Evidence: biological system reconstruction evidence based on paralogy evidence used in manual assertion (ECO:0005546)

Complex: Cyclin A1-CDK2 complex
Complex Portal accession: CPX-2005

Cyclin-dependent protein kinase complex. Essential for spermatogenesis, essential for passage of spermatocytes into meiosis I. Overexpression enhances S phase entry consistent with an oncogenic function. Complex formation enables substrate binding to the kinase, leads to a rearrangement of the catalytic site and exposes Thr-160 of CDK2 for phosphorylation and subsequent activation.

Gene Ontology: cyclin A1-CDK2 complex (GO:0097123); cyclin-dependent protein serine/threonine kinase activity (GO:0004693)